Reaction: 3-Dehydrosphinganine + Acyl-CoA <=> Oxidized ceramide + CoA
KEGG reaction R13552

## Equation
3-Dehydrosphinganine + Acyl-CoA <=> Oxidized ceramide + CoA

## Compounds
  CoA (C00010, C21H36N7O16P3S)
  Acyl-CoA (C00040, C22H35N7O17P3SR)
  3-Dehydrosphinganine (C02934, C18H37NO2)
  Oxidized ceramide (C23072, C19H36NO3R)

## Pathways
  Sphingolipid metabolism (map00600)
  Metabolic pathways (map01100)

## Enzymes
  (EC 2.3.1.-)

## Orthologs
  bacterial ceramide synthase (bcerS, K28560): E. coli yghO

## Comment
  ceramide synthase
